BioModels MODEL0404023805: Nutsch2005_phototaxis_noncyc_attractant_dark (part 3 of 6)

Publication: PMID 17708428

A quantitative model of the switch cycle of an archaeal flagellar motor and its sensory control, Nutsch et al, Biophys. J. 2005 ( 16192281 ) and del Rosario et al, IET Syst. Biol. 2007 ( 17708428 ). This is the non-cyclic model for spontaneous simulations used in creating Figure 5C of del Rosario 2007. The value plotted in the figure is ks*A_43(t)/max(ks*A_43(t)), where ks is a model parameter. In the figure, the asymmetric model with 10% and 50% increase in parameter R_cw are compared with data for spontaneous, repellent and attractant stimuli.
There are 5 SBML models provided:
spontaneous simulations (all light parameters Iuv, Ibl and Ior are zero)
repellent dark (sensor via SRII but with Ibl = 0)
repellent light (sensor via SRII)
attractant dark (sensor via SRI but with Iuv=Ior=0)
attractant light (sensor via SRI)
The 5 SBML files are "symmetric" models since the parameters in the clockwise and counter-clockwise directions are equal. For the asymmetric simulations in Figure 5c, parameter R_cw must be increased 10% and 50%.
We provide the following Matlab code to plot figure 5c using the Systems Biology Toolbox:
---- begining of Matlab code
myodeoptions = odeset('AbsTol', 1e-10, 'RelTol', 1e-8);
dark1 = linspace(0, 2, 1000);
lighton = linspace(2, 2+0.02, 100);
dark2 = linspace(2+0.02, 60, 1000);
%for spontaneous, no need to separate since all dark
tspan = [dark1,lighton(2:end),dark2(2:end)];
sbmodspont = SBmodel('Nutsch2005_phototaxis_noncyc_spont.xml');
sbmodrepdark = SBmodel('Nutsch2005_phototaxis_noncyc_rep_dark.xml');
sbmodreplight = SBmodel('Nutsch2005_phototaxis_noncyc_rep_light.xml');
sbmodattdark = SBmodel('Nutsch2005_phototaxis_noncyc_att_dark.xml');
sbmodattlight = SBmodel('Nutsch2005_phototaxis_noncyc_att_light.xml');
R_cw_nominal = SBparameters(sbmodspont, 'R_cw');
R_cw_10inc = R_cw_nominal + 0.1*R_cw_nominal;
R_cw_50inc = R_cw_nominal + 0.5*R_cw_nominal;
sbmodspont10 = SBparameters(sbmodspont, 'R_cw', R_cw_10inc);
sbmodspont50 = SBparameters(sbmodspont, 'R_cw', R_cw_50inc);
clear sbmodspont
sbmodrepdark10 = SBparameters(sbmodrepdark, 'R_cw', R_cw_10inc);
sbmodreplight10 = SBparameters(sbmodreplight, 'R_cw', R_cw_10inc);
sbmodrepdark50 = SBparameters(sbmodrepdark, 'R_cw', R_cw_50inc);
sbmodreplight50 = SBparameters(sbmodreplight, 'R_cw', R_cw_50inc);
clear sbmodrepdark sbmodreplight
sbmodattdark10 = SBparameters(sbmodattdark, 'R_cw', R_cw_10inc);
sbmodattlight10 = SBparameters(sbmodattlight, 'R_cw', R_cw_10inc);
sbmodattdark50 = SBparameters(sbmodattdark, 'R_cw', R_cw_50inc);
sbmodattlight50 = SBparameters(sbmodattlight, 'R_cw', R_cw_50inc);
clear sbmodattdark sbmodattlight
%Asymmetric Spontaneous Simulations, 10% increase in parameter R_cw
sboutput_spont_Rcw10 = SBsimulate(sbmodspont10, 'ode15s', tspan, [], myodeoptions);
%Asymmetric Spontaneous Simulations, 50% increase in parameter R_cw
sboutput_spont_Rcw50 = SBsimulate(sbmodspont50, 'ode15s', tspan, [], myodeoptions);
%Asymmetric Repellent Simulations, 10% increase in parameter R_cw
sboutput_rep_dark1_Rcw10 = SBsimulate(sbmodrepdark10, 'ode15s', dark1, [], myodeoptions);
initcondafterdark1 = sboutput_rep_dark1_Rcw10.statevalues(end,:);
sboutput_rep_light_Rcw10 = SBsimulate(sbmodreplight10, 'ode15s', lighton, initcondafterdark1, myodeoptions);
initcondafterlight = sboutput_rep_light_Rcw10.statevalues(end,:);
sboutput_rep_dark2_Rcw10 = SBsimulate(sbmodrepdark10, 'ode15s', dark2, initcondafterlight, myodeoptions);
%Asymmetric Repellent Simulations, 50% increase in parmaeter R_cw
sboutput_rep_dark1_Rcw50 = SBsimulate(sbmodrepdark50, 'ode15s', dark1, [], myodeoptions);
initcondafterdark1 = sboutput_rep_dark1_Rcw50.statevalues(end,:);
sboutput_rep_light_Rcw50 = SBsimulate(sbmodreplight50, 'ode15s', lighton, initcondafterdark1, myodeoptions);
initcondafterlight = sboutput_rep_light_Rcw50.statevalues(end,:);
sboutput_rep_dark2_Rcw50 = SBsimulate(sbmodrepdark50, 'ode15s', dark2, initcondafterlight, myodeoptions);
%Asymmetric Attractant Simulations, 10% increase in parameter R_cw
sboutput_att_dark1_Rcw10 = SBsimulate(sbmodattdark10, 'ode15s', dark1, [], myodeoptions);
initcondafterdark1 = sboutput_att_dark1_Rcw10.statevalues(end,:);
sboutput_att_light_Rcw10 = SBsimulate(sbmodattlight10, 'ode15s', lighton, initcondafterdark1, myodeoptions);
initcondafterlight = sboutput_att_light_Rcw10.statevalues(end,:);
sboutput_att_dark2_Rcw10 = SBsimulate(sbmodattdark10, 'ode15s', dark2, initcondafterlight, myodeoptions);
%Asymmetric Attractant Simulations, 50% increase in parameter R_cw
sboutput_att_dark1_Rcw50 = SBsimulate(sbmodattdark50, 'ode15s', dark1, [], myodeoptions);
initcondafterdark1 = sboutput_att_dark1_Rcw50.statevalues(end,:);
sboutput_att_light_Rcw50 = SBsimulate(sbmodattlight50, 'ode15s', lighton, initcondafterdark1, myodeoptions);
initcondafterlight = sboutput_att_light_Rcw50.statevalues(end,:);
sboutput_att_dark2_Rcw50 = SBsimulate(sbmodattdark50, 'ode15s', dark2, initcondafterlight, myodeoptions);
A44cwindex = stateindexSB(sbmodspont10, 'A_cw43');
A44ccwindex = stateindexSB(sbmodspont10, 'A_ccw43');
ks_cw = SBparameters(sbmodspont10, 'ks_cw');
ks_cc = SBparameters(sbmodspont10, 'ks_cc');
yfig5cspontRcw10 = (sboutput_spont_Rcw10.statevalues(:, A44cwindex)*ks_cw + sboutput_spont_Rcw10.statevalues(:, A44ccwindex)*ks_cc) / ...
max(sboutput_spont_Rcw10.statevalues(:, A44cwindex)*ks_cw + sboutput_spont_Rcw10.statevalues(:, A44ccwindex)*ks_cc);
yfig5cspontRcw50 = (sboutput_spont_Rcw50.statevalues(:, A44cwindex)*ks_cw + sboutput_spont_Rcw50.statevalues(:, A44ccwindex)*ks_cc) / ...
max(sboutput_spont_Rcw50.statevalues(:, A44cwindex)*ks_cw + sboutput_spont_Rcw50.statevalues(:, A44ccwindex)*ks_cc);
A44cwindex = stateindexSB(sbmodrepdark10, 'A_cw43');
A44ccwindex = stateindexSB(sbmodrepdark10, 'A_ccw43');
ks_cw = SBparameters(sbmodrepdark10, 'ks_cw');
ks_cc = SBparameters(sbmodrepdark10, 'ks_cc');
tfig5crepRcw10 = [sboutput_rep_dark1_Rcw10.time(:)', sboutput_rep_light_Rcw10.time(:)', sboutput_rep_dark2_Rcw10.time(:)'];
A44cwrepRcw10 = [sboutput_rep_dark1_Rcw10.statevalues(:, A44cwindex);
sboutput_rep_light_Rcw10.statevalues(:, A44cwindex);
sboutput_rep_dark2_Rcw10.statevalues(:, A44cwindex)];
A44ccwrepRcw10 = [sboutput_rep_dark1_Rcw10.statevalues(:, A44ccwindex);
sboutput_rep_light_Rcw10.statevalues(:, A44ccwindex);
sboutput_rep_dark2_Rcw10.statevalues(:, A44ccwindex)];
yfig5crepRcw10 = (A44cwrepRcw10*ks_cw + A44ccwrepRcw10*ks_cc) / ...
max(A44cwrepRcw10*ks_cw + A44ccwrepRcw10*ks_cc);
tfig5crepRcw50 = [sboutput_rep_dark1_Rcw50.time(:)', sboutput_rep_light_Rcw50.time(:)', sboutput_rep_dark2_Rcw50.time(:)'];
A44cwrepRcw50 = [sboutput_rep_dark1_Rcw50.statevalues(:, A44cwindex);
sboutput_rep_light_Rcw50.statevalues(:, A44cwindex);
sboutput_rep_dark2_Rcw50.statevalues(:, A44cwindex)];
A44ccwrepRcw50 = [sboutput_rep_dark1_Rcw50.statevalues(:, A44ccwindex);
sboutput_rep_light_Rcw50.statevalues(:, A44ccwindex);
sboutput_rep_dark2_Rcw50.statevalues(:, A44ccwindex)];
yfig5crepRcw50 = (A44cwrepRcw50*ks_cw + A44ccwrepRcw50*ks_cc) / ...
max(A44cwrepRcw50*ks_cw + A44ccwrepRcw50*ks_cc);
A44cwindex = stateindexSB(sbmodattdark10, 'A_cw43');
A44ccwindex = stateindexSB(sbmodattdark10, 'A_ccw43');
ks_cw = SBparameters(sbmodattdark10, 'ks_cw');
ks_cc = SBparameters(sbmodattdark10, 'ks_cc');
tfig5cattRcw10 = [sboutput_att_dark1_Rcw10.time(:)', sboutput_att_light_Rcw10.time(:)', sboutput_att_dark2_Rcw10.time(:)'];
A44cwattRcw10 = [sboutput_att_dark1_Rcw10.statevalues(:, A44cwindex);
sboutput_att_light_Rcw10.statevalues(:, A44cwindex);
sboutput_att_dark2_Rcw10.statevalues(:, A44cwindex)];
A44ccwattRcw10 = [sboutput_att_dark1_Rcw10.statevalues(:, A44ccwindex);
sboutput_att_light_Rcw10.statevalues(:, A44ccwindex);
sboutput_att_dark2_Rcw10.statevalues(:, A44ccwindex)];
yfig5cattRcw10 = (A44cwattRcw10*ks_cw + A44ccwattRcw10*ks_cc) / ...
max(A44cwattRcw10*ks_cw + A44ccwattRcw10*ks_cc);
tfig5cattRcw50 = [sboutput_att_dark1_Rcw50.time(:)', sboutput_att_light_Rcw50.time(:)', sboutput_att_dark2_Rcw50.time(:)'];
A44cwattRcw50 = [sboutput_att_dark1_Rcw50.statevalues(:, A44cwindex);
sboutput_att_light_Rcw50.statevalues(:, A44cwindex);
sboutput_att_dark2_Rcw50.statevalues(:, A44cwindex)];
A44ccwattRcw50 = [sboutput_att_dark1_Rcw50.statevalues(:, A44ccwindex);
sboutput_att_light_Rcw50.statevalues(:, A44ccwindex);
sboutput_att_dark2_Rcw50.statevalues(:, A44ccwindex)];
yfig5cattRcw50 = (A44cwattRcw50*ks_cw + A44ccwattRcw50*ks_cc) / ...
max(A44cwattRcw50*ks_cw + A44ccwattRcw50*ks_cc);
figure
plot(tfig5crepRcw10, yfig5crepRcw10, 'y', 'linewidth', 2)
hold on
plot(tfig5crepRcw50, yfig5crepRcw50, 'k')
legend('R_{cw} increased 10%', 'R_{cw} increased 50%')
plot(sboutput_spont_Rcw10.time, yfig5cspontRcw10, 'y', 'linewidth', 2)
plot(sboutput_spont_Rcw50.time, yfig5cspontRcw50, 'k')
plot(tfig5cattRcw10, yfig5cattRcw10, 'y', 'linewidth', 2)
plot(tfig5cattRcw50, yfig5cattRcw50, 'k')
grid on
myaxis = axis; axis([0 60 0 1.2])
text(1, 1.1, 'repellent'); text(10, 1.1, 'spontaneous'); text(25, 1.1, 'attractant')
xlabel('time, s'); y

248. R_ccw35toC_ccw35: R_ccw35 => C_ccw35
   rate = R_ccw35 * k10_cc * exp((-35) * R_cc)
   with k10_cc = 810000, R_cc = 0.6
249. R_cw36toC_cw36: R_cw36 => C_cw36
   rate = R_cw36 * k10_cw * exp((-36) * R_cw)
   with k10_cw = 810000, R_cw = 0.6
250. R_ccw36toC_ccw36: R_ccw36 => C_ccw36
   rate = R_ccw36 * k10_cc * exp((-36) * R_cc)
   with k10_cc = 810000, R_cc = 0.6
251. R_cw37toC_cw37: R_cw37 => C_cw37
   rate = R_cw37 * k10_cw * exp((-37) * R_cw)
   with k10_cw = 810000, R_cw = 0.6
252. R_ccw37toC_ccw37: R_ccw37 => C_ccw37
   rate = R_ccw37 * k10_cc * exp((-37) * R_cc)
   with k10_cc = 810000, R_cc = 0.6
253. R_cw38toC_cw38: R_cw38 => C_cw38
   rate = R_cw38 * k10_cw * exp((-38) * R_cw)
   with k10_cw = 810000, R_cw = 0.6
254. R_ccw38toC_ccw38: R_ccw38 => C_ccw38
   rate = R_ccw38 * k10_cc * exp((-38) * R_cc)
   with k10_cc = 810000, R_cc = 0.6
255. R_cw39toC_cw39: R_cw39 => C_cw39
   rate = R_cw39 * k10_cw * exp((-39) * R_cw)
   with k10_cw = 810000, R_cw = 0.6
256. R_ccw39toC_ccw39: R_ccw39 => C_ccw39
   rate = R_ccw39 * k10_cc * exp((-39) * R_cc)
   with k10_cc = 810000, R_cc = 0.6
257. R_cw40toC_cw40: R_cw40 => C_cw40
   rate = R_cw40 * k10_cw * exp((-40) * R_cw)
   with k10_cw = 810000, R_cw = 0.6
258. R_ccw40toC_ccw40: R_ccw40 => C_ccw40
   rate = R_ccw40 * k10_cc * exp((-40) * R_cc)
   with k10_cc = 810000, R_cc = 0.6
259. R_cw41toC_cw41: R_cw41 => C_cw41
   rate = R_cw41 * k10_cw * exp((-41) * R_cw)
   with k10_cw = 810000, R_cw = 0.6
260. R_ccw41toC_ccw41: R_ccw41 => C_ccw41
   rate = R_ccw41 * k10_cc * exp((-41) * R_cc)
   with k10_cc = 810000, R_cc = 0.6
261. R_cw42toC_cw42: R_cw42 => C_cw42
   rate = R_cw42 * k10_cw * exp((-42) * R_cw)
   with k10_cw = 810000, R_cw = 0.6
262. R_ccw42toC_ccw42: R_ccw42 => C_ccw42
   rate = R_ccw42 * k10_cc * exp((-42) * R_cc)
   with k10_cc = 810000, R_cc = 0.6
263. R_cw43toC_cw43: R_cw43 => C_cw43
   rate = R_cw43 * k10_cw * exp((-43) * R_cw)
   with k10_cw = 810000, R_cw = 0.6
264. R_ccw43toC_ccw43: R_ccw43 => C_ccw43
   rate = R_ccw43 * k10_cc * exp((-43) * R_cc)
   with k10_cc = 810000, R_cc = 0.6
265. R_cw44toC_cw44: R_cw44 => C_cw44
   rate = R_cw44 * k10_cw * exp((-44) * R_cw)
   with k10_cw = 810000, R_cw = 0.6
266. R_ccw44toC_ccw44: R_ccw44 => C_ccw44
   rate = R_ccw44 * k10_cc * exp((-44) * R_cc)
   with k10_cc = 810000, R_cc = 0.6
267. C_cw0ass: C_cw0 => C_cw1
   modifier: CheYP_cw (raises the rate)
   rate = CheYP_cw * C_cw0 * (44 - 0) * kassC_cw
   with kassC_cw = 0.1177
268. C_ccw0ass: C_ccw0 => C_ccw1
   modifier: CheYP_ccw (raises the rate)
   rate = CheYP_ccw * C_ccw0 * (44 - 0) * kassC_cc
   with kassC_cc = 0.1177
269. C_cw1ass: C_cw1 => C_cw2
   modifier: CheYP_cw (raises the rate)
   rate = CheYP_cw * C_cw1 * (44 - 1) * kassC_cw
   with kassC_cw = 0.1177
270. C_ccw1ass: C_ccw1 => C_ccw2
   modifier: CheYP_ccw (raises the rate)
   rate = CheYP_ccw * C_ccw1 * (44 - 1) * kassC_cc
   with kassC_cc = 0.1177
271. C_cw2ass: C_cw2 => C_cw3
   modifier: CheYP_cw (raises the rate)
   rate = CheYP_cw * C_cw2 * (44 - 2) * kassC_cw
   with kassC_cw = 0.1177
272. C_ccw2ass: C_ccw2 => C_ccw3
   modifier: CheYP_ccw (raises the rate)
   rate = CheYP_ccw * C_ccw2 * (44 - 2) * kassC_cc
   with kassC_cc = 0.1177
273. C_cw3ass: C_cw3 => C_cw4
   modifier: CheYP_cw (raises the rate)
   rate = CheYP_cw * C_cw3 * (44 - 3) * kassC_cw
   with kassC_cw = 0.1177
274. C_ccw3ass: C_ccw3 => C_ccw4
   modifier: CheYP_ccw (raises the rate)
   rate = CheYP_ccw * C_ccw3 * (44 - 3) * kassC_cc
   with kassC_cc = 0.1177
275. C_cw4ass: C_cw4 => C_cw5
   modifier: CheYP_cw (raises the rate)
   rate = CheYP_cw * C_cw4 * (44 - 4) * kassC_cw
   with kassC_cw = 0.1177
276. C_ccw4ass: C_ccw4 => C_ccw5
   modifier: CheYP_ccw (raises the rate)
   rate = CheYP_ccw * C_ccw4 * (44 - 4) * kassC_cc
   with kassC_cc = 0.1177
277. C_cw5ass: C_cw5 => C_cw6
   modifier: CheYP_cw (raises the rate)
   rate = CheYP_cw * C_cw5 * (44 - 5) * kassC_cw
   with kassC_cw = 0.1177
278. C_ccw5ass: C_ccw5 => C_ccw6
   modifier: CheYP_ccw (raises the rate)
   rate = CheYP_ccw * C_ccw5 * (44 - 5) * kassC_cc
   with kassC_cc = 0.1177
279. C_cw6ass: C_cw6 => C_cw7
   modifier: CheYP_cw (raises the rate)
   rate = CheYP_cw * C_cw6 * (44 - 6) * kassC_cw
   with kassC_cw = 0.1177
280. C_ccw6ass: C_ccw6 => C_ccw7
   modifier: CheYP_ccw (raises the rate)
   rate = CheYP_ccw * C_ccw6 * (44 - 6) * kassC_cc
   with kassC_cc = 0.1177
281. C_cw7ass: C_cw7 => C_cw8
   modifier: CheYP_cw (raises the rate)
   rate = CheYP_cw * C_cw7 * (44 - 7) * kassC_cw
   with kassC_cw = 0.1177
282. C_ccw7ass: C_ccw7 => C_ccw8
   modifier: CheYP_ccw (raises the rate)
   rate = CheYP_ccw * C_ccw7 * (44 - 7) * kassC_cc
   with kassC_cc = 0.1177
283. C_cw8ass: C_cw8 => C_cw9
   modifier: CheYP_cw (raises the rate)
   rate = CheYP_cw * C_cw8 * (44 - 8) * kassC_cw
   with kassC_cw = 0.1177
284. C_ccw8ass: C_ccw8 => C_ccw9
   modifier: CheYP_ccw (raises the rate)
   rate = CheYP_ccw * C_ccw8 * (44 - 8) * kassC_cc
   with kassC_cc = 0.1177
285. C_cw9ass: C_cw9 => C_cw10
   modifier: CheYP_cw (raises the rate)
   rate = CheYP_cw * C_cw9 * (44 - 9) * kassC_cw
   with kassC_cw = 0.1177
286. C_ccw9ass: C_ccw9 => C_ccw10
   modifier: CheYP_ccw (raises the rate)
   rate = CheYP_ccw * C_ccw9 * (44 - 9) * kassC_cc
   with kassC_cc = 0.1177
287. C_cw10ass: C_cw10 => C_cw11
   modifier: CheYP_cw (raises the rate)
   rate = CheYP_cw * C_cw10 * (44 - 10) * kassC_cw
   with kassC_cw = 0.1177
288. C_ccw10ass: C_ccw10 => C_ccw11
   modifier: CheYP_ccw (raises the rate)
   rate = CheYP_ccw * C_ccw10 * (44 - 10) * kassC_cc
   with kassC_cc = 0.1177
289. C_cw11ass: C_cw11 => C_cw12
   modifier: CheYP_cw (raises the rate)
   rate = CheYP_cw * C_cw11 * (44 - 11) * kassC_cw
   with kassC_cw = 0.1177
290. C_ccw11ass: C_ccw11 => C_ccw12
   modifier: CheYP_ccw (raises the rate)
   rate = CheYP_ccw * C_ccw11 * (44 - 11) * kassC_cc
   with kassC_cc = 0.1177
291. C_cw12ass: C_cw12 => C_cw13
   modifier: CheYP_cw (raises the rate)
   rate = CheYP_cw * C_cw12 * (44 - 12) * kassC_cw
   with kassC_cw = 0.1177
292. C_ccw12ass: C_ccw12 => C_ccw13
   modifier: CheYP_ccw (raises the rate)
   rate = CheYP_ccw * C_ccw12 * (44 - 12) * kassC_cc
   with kassC_cc = 0.1177
293. C_cw13ass: C_cw13 => C_cw14
   modifier: CheYP_cw (raises the rate)
   rate = CheYP_cw * C_cw13 * (44 - 13) * kassC_cw
   with kassC_cw = 0.1177
294. C_ccw13ass: C_ccw13 => C_ccw14
   modifier: CheYP_ccw (raises the rate)
   rate = CheYP_ccw * C_ccw13 * (44 - 13) * kassC_cc
   with kassC_cc = 0.1177
295. C_cw14ass: C_cw14 => C_cw15
   modifier: CheYP_cw (raises the rate)
   rate = CheYP_cw * C_cw14 * (44 - 14) * kassC_cw
   with kassC_cw = 0.1177
296. C_ccw14ass: C_ccw14 => C_ccw15
   modifier: CheYP_ccw (raises the rate)
   rate = CheYP_ccw * C_ccw14 * (44 - 14) * kassC_cc
   with kassC_cc = 0.1177
297. C_cw15ass: C_cw15 => C_cw16
   modifier: CheYP_cw (raises the rate)
   rate = CheYP_cw * C_cw15 * (44 - 15) * kassC_cw
   with kassC_cw = 0.1177
298. C_ccw15ass: C_ccw15 => C_ccw16
   modifier: CheYP_ccw (raises the rate)
   rate = CheYP_ccw * C_ccw15 * (44 - 15) * kassC_cc
   with kassC_cc = 0.1177
299. C_cw16ass: C_cw16 => C_cw17
   modifier: CheYP_cw (raises the rate)
   rate = CheYP_cw * C_cw16 * (44 - 16) * kassC_cw
   with kassC_cw = 0.1177
300. C_ccw16ass: C_ccw16 => C_ccw17
   modifier: CheYP_ccw (raises the rate)
   rate = CheYP_ccw * C_ccw16 * (44 - 16) * kassC_cc
   with kassC_cc = 0.1177
301. C_cw17ass: C_cw17 => C_cw18
   modifier: CheYP_cw (raises the rate)
   rate = CheYP_cw * C_cw17 * (44 - 17) * kassC_cw
   with kassC_cw = 0.1177
302. C_ccw17ass: C_ccw17 => C_ccw18
   modifier: CheYP_ccw (raises the rate)
   rate = CheYP_ccw * C_ccw17 * (44 - 17) * kassC_cc
   with kassC_cc = 0.1177
303. C_cw18ass: C_cw18 => C_cw19
   modifier: CheYP_cw (raises the rate)
   rate = CheYP_cw * C_cw18 * (44 - 18) * kassC_cw
   with kassC_cw = 0.1177
304. C_ccw18ass: C_ccw18 => C_ccw19
   modifier: CheYP_ccw (raises the rate)
   rate = CheYP_ccw * C_ccw18 * (44 - 18) * kassC_cc
   with kassC_cc = 0.1177
305. C_cw19ass: C_cw19 => C_cw20
   modifier: CheYP_cw (raises the rate)
   rate = CheYP_cw * C_cw19 * (44 - 19) * kassC_cw
   with kassC_cw = 0.1177
306. C_ccw19ass: C_ccw19 => C_ccw20
   modifier: CheYP_ccw (raises the rate)
   rate = CheYP_ccw * C_ccw19 * (44 - 19) * kassC_cc
   with kassC_cc = 0.1177
307. C_cw20ass: C_cw20 => C_cw21
   modifier: CheYP_cw (raises the rate)
   rate = CheYP_cw * C_cw20 * (44 - 20) * kassC_cw
   with kassC_cw = 0.1177
308. C_ccw20ass: C_ccw20 => C_ccw21
   modifier: CheYP_ccw (raises the rate)
   rate = CheYP_ccw * C_ccw20 * (44 - 20) * kassC_cc
   with kassC_cc = 0.1177
309. C_cw21ass: C_cw21 => C_cw22
   modifier: CheYP_cw (raises the rate)
   rate = CheYP_cw * C_cw21 * (44 - 21) * kassC_cw
   with kassC_cw = 0.1177
310. C_ccw21ass: C_ccw21 => C_ccw22
   modifier: CheYP_ccw (raises the rate)
   rate = CheYP_ccw * C_ccw21 * (44 - 21) * kassC_cc
   with kassC_cc = 0.1177
311. C_cw22ass: C_cw22 => C_cw23
   modifier: CheYP_cw (raises the rate)
   rate = CheYP_cw * C_cw22 * (44 - 22) * kassC_cw
   with kassC_cw = 0.1177
312. C_ccw22ass: C_ccw22 => C_ccw23
   modifier: CheYP_ccw (raises the rate)
   rate = CheYP_ccw * C_ccw22 * (44 - 22) * kassC_cc
   with kassC_cc = 0.1177
313. C_cw23ass: C_cw23 => C_cw24
   modifier: CheYP_cw (raises the rate)
   rate = CheYP_cw * C_cw23 * (44 - 23) * kassC_cw
   with kassC_cw = 0.1177
314. C_ccw23ass: C_ccw23 => C_ccw24
   modifier: CheYP_ccw (raises the rate)
   rate = CheYP_ccw * C_ccw23 * (44 - 23) * kassC_cc
   with kassC_cc = 0.1177
315. C_cw24ass: C_cw24 => C_cw25
   modifier: CheYP_cw (raises the rate)
   rate = CheYP_cw * C_cw24 * (44 - 24) * kassC_cw
   with kassC_cw = 0.1177
316. C_ccw24ass: C_ccw24 => C_ccw25
   modifier: CheYP_ccw (raises the rate)
   rate = CheYP_ccw * C_ccw24 * (44 - 24) * kassC_cc
   with kassC_cc = 0.1177
317. C_cw25ass: C_cw25 => C_cw26
   modifier: CheYP_cw (raises the rate)
   rate = CheYP_cw * C_cw25 * (44 - 25) * kassC_cw
   with kassC_cw = 0.1177
318. C_ccw25ass: C_ccw25 => C_ccw26
   modifier: CheYP_ccw (raises the rate)
   rate = CheYP_ccw * C_ccw25 * (44 - 25) * kassC_cc
   with kassC_cc = 0.1177
319. C_cw26ass: C_cw26 => C_cw27
   modifier: CheYP_cw (raises the rate)
   rate = CheYP_cw * C_cw26 * (44 - 26) * kassC_cw
   with kassC_cw = 0.1177
320. C_ccw26ass: C_ccw26 => C_ccw27
   modifier: CheYP_ccw (raises the rate)
   rate = CheYP_ccw * C_ccw26 * (44 - 26) * kassC_cc
   with kassC_cc = 0.1177
321. C_cw27ass: C_cw27 => C_cw28
   modifier: CheYP_cw (raises the rate)
   rate = CheYP_cw * C_cw27 * (44 - 27) * kassC_cw
   with kassC_cw = 0.1177
322. C_ccw27ass: C_ccw27 => C_ccw28
   modifier: CheYP_ccw (raises the rate)
   rate = CheYP_ccw * C_ccw27 * (44 - 27) * kassC_cc
   with kassC_cc = 0.1177
323. C_cw28ass: C_cw28 => C_cw29
   modifier: CheYP_cw (raises the rate)
   rate = CheYP_cw * C_cw28 * (44 - 28) * kassC_cw
   with kassC_cw = 0.1177
324. C_ccw28ass: C_ccw28 => C_ccw29
   modifier: CheYP_ccw (raises the rate)
   rate = CheYP_ccw * C_ccw28 * (44 - 28) * kassC_cc
   with kassC_cc = 0.1177
325. C_cw29ass: C_cw29 => C_cw30
   modifier: CheYP_cw (raises the rate)
   rate = CheYP_cw * C_cw29 * (44 - 29) * kassC_cw
   with kassC_cw = 0.1177
326. C_ccw29ass: C_ccw29 => C_ccw30
   modifier: CheYP_ccw (raises the rate)
   rate = CheYP_ccw * C_ccw29 * (44 - 29) * kassC_cc
   with kassC_cc = 0.1177
327. C_cw30ass: C_cw30 => C_cw31
   modifier: CheYP_cw (raises the rate)
   rate = CheYP_cw * C_cw30 * (44 - 30) * kassC_cw
   with kassC_cw = 0.1177
328. C_ccw30ass: C_ccw30 => C_ccw31
   modifier: CheYP_ccw (raises the rate)
   rate = CheYP_ccw * C_ccw30 * (44 - 30) * kassC_cc
   with kassC_cc = 0.1177
329. C_cw31ass: C_cw31 => C_cw32
   modifier: CheYP_cw (raises the rate)
   rate = CheYP_cw * C_cw31 * (44 - 31) * kassC_cw
   with kassC_cw = 0.1177
330. C_ccw31ass: C_ccw31 => C_ccw32
   modifier: CheYP_ccw (raises the rate)
   rate = CheYP_ccw * C_ccw31 * (44 - 31) * kassC_cc
   with kassC_cc = 0.1177
331. C_cw32ass: C_cw32 => C_cw33
   modifier: CheYP_cw (raises the rate)
   rate = CheYP_cw * C_cw32 * (44 - 32) * kassC_cw
   with kassC_cw = 0.1177
332. C_ccw32ass: C_ccw32 => C_ccw33
   modifier: CheYP_ccw (raises the rate)
   rate = CheYP_ccw * C_ccw32 * (44 - 32) * kassC_cc
   with kassC_cc = 0.1177
333. C_cw33ass: C_cw33 => C_cw34
   modifier: CheYP_cw (raises the rate)
   rate = CheYP_cw * C_cw33 * (44 - 33) * kassC_cw
   with kassC_cw = 0.1177
334. C_ccw33ass: C_ccw33 => C_ccw34
   modifier: CheYP_ccw (raises the rate)
   rate = CheYP_ccw * C_ccw33 * (44 - 33) * kassC_cc
   with kassC_cc = 0.1177
335. C_cw34ass: C_cw34 => C_cw35
   modifier: CheYP_cw (raises the rate)
   rate = CheYP_cw * C_cw34 * (44 - 34) * kassC_cw
   with kassC_cw = 0.1177
336. C_ccw34ass: C_ccw34 => C_ccw35
   modifier: CheYP_ccw (raises the rate)
   rate = CheYP_ccw * C_ccw34 * (44 - 34) * kassC_cc
   with kassC_cc = 0.1177
337. C_cw35ass: C_cw35 => C_cw36
   modifier: CheYP_cw (raises the rate)
   rate = CheYP_cw * C_cw35 * (44 - 35) * kassC_cw
   with kassC_cw = 0.1177
338. C_ccw35ass: C_ccw35 => C_ccw36
   modifier: CheYP_ccw (raises the rate)
   rate = CheYP_ccw * C_ccw35 * (44 - 35) * kassC_cc
   with kassC_cc = 0.1177
339. C_cw36ass: C_cw36 => C_cw37
   modifier: CheYP_cw (raises the rate)
   rate = CheYP_cw * C_cw36 * (44 - 36) * kassC_cw
   with kassC_cw = 0.1177
340. C_ccw36ass: C_ccw36 => C_ccw37
   modifier: CheYP_ccw (raises the rate)
   rate = CheYP_ccw * C_ccw36 * (44 - 36) * kassC_cc
   with kassC_cc = 0.1177
341. C_cw37ass: C_cw37 => C_cw38
   modifier: CheYP_cw (raises the rate)
   rate = CheYP_cw * C_cw37 * (44 - 37) * kassC_cw
   with kassC_cw = 0.1177
342. C_ccw37ass: C_ccw37 => C_ccw38
   modifier: CheYP_ccw (raises the rate)
   rate = CheYP_ccw * C_ccw37 * (44 - 37) * kassC_cc
   with kassC_cc = 0.1177
343. C_cw38ass: C_cw38 => C_cw39
   modifier: CheYP_cw (raises the rate)
   rate = CheYP_cw * C_cw38 * (44 - 38) * kassC_cw
   with kassC_cw = 0.1177
344. C_ccw38ass: C_ccw38 => C_ccw39
   modifier: CheYP_ccw (raises the rate)
   rate = CheYP_ccw * C_ccw38 * (44 - 38) * kassC_cc
   with kassC_cc = 0.1177
345. C_cw39ass: C_cw39 => C_cw40
   modifier: CheYP_cw (raises the rate)
   rate = CheYP_cw * C_cw39 * (44 - 39) * kassC_cw
   with kassC_cw = 0.1177
346. C_ccw39ass: C_ccw39 => C_ccw40
   modifier: CheYP_ccw (raises the rate)
   rate = CheYP_ccw * C_ccw39 * (44 - 39) * kassC_cc
   with kassC_cc = 0.1177
347. C_cw40ass: C_cw40 => C_cw41
   modifier: CheYP_cw (raises the rate)
   rate = CheYP_cw * C_cw40 * (44 - 40) * kassC_cw
   with kassC_cw = 0.1177
348. C_ccw40ass: C_ccw40 => C_ccw41
   modifier: CheYP_ccw (raises the rate)
   rate = CheYP_ccw * C_ccw40 * (44 - 40) * kassC_cc
   with kassC_cc = 0.1177
349. C_cw41ass: C_cw41 => C_cw42
   modifier: CheYP_cw (raises the rate)
   rate = CheYP_cw * C_cw41 * (44 - 41) * kassC_cw
   with kassC_cw = 0.1177
350. C_ccw41ass: C_ccw41 => C_ccw42
   modifier: CheYP_ccw (raises the rate)
   rate = CheYP_ccw * C_ccw41 * (44 - 41) * kassC_cc
   with kassC_cc = 0.1177
351. C_cw42ass: C_cw42 => C_cw43
   modifier: CheYP_cw (raises the rate)
   rate = CheYP_cw * C_cw42 * (44 - 42) * kassC_cw
   with kassC_cw = 0.1177
352. C_ccw42ass: C_ccw42 => C_ccw43
   modifier: CheYP_ccw (raises the rate)
   rate = CheYP_ccw * C_ccw42 * (44 - 42) * kassC_cc
   with kassC_cc = 0.1177
353. C_cw43ass: C_cw43 => C_cw44
   modifier: CheYP_cw (raises the rate)
   rate = CheYP_cw * C_cw43 * (44 - 43) * kassC_cw
   with kassC_cw = 0.1177
354. C_ccw43ass: C_ccw43 => C_ccw44
   modifier: CheYP_ccw (raises the rate)
   rate = CheYP_ccw * C_ccw43 * (44 - 43) * kassC_cc
   with kassC_cc = 0.1177
355. C_cw1diss: C_cw1 => C_cw0
   rate = C_cw1 * 1 * kdissC_cw
   with kdissC_cw = 0.03338
356. C_ccw1diss: C_ccw1 => C_ccw0
   rate = C_ccw1 * 1 * kdissC_cc
   with kdissC_cc = 0.03338
357. C_cw2diss: C_cw2 => C_cw1
   rate = C_cw2 * 2 * kdissC_cw
   with kdissC_cw = 0.03338
358. C_ccw2diss: C_ccw2 => C_ccw1
   rate = C_ccw2 * 2 * kdissC_cc
   with kdissC_cc = 0.03338
359. C_cw3diss: C_cw3 => C_cw2
   rate = C_cw3 * 3 * kdissC_cw
   with kdissC_cw = 0.03338
360. C_ccw3diss: C_ccw3 => C_ccw2
   rate = C_ccw3 * 3 * kdissC_cc
   with kdissC_cc = 0.03338
361. C_cw4diss: C_cw4 => C_cw3
   rate = C_cw4 * 4 * kdissC_cw
   with kdissC_cw = 0.03338
362. C_ccw4diss: C_ccw4 => C_ccw3
   rate = C_ccw4 * 4 * kdissC_cc
   with kdissC_cc = 0.03338
363. C_cw5diss: C_cw5 => C_cw4
   rate = C_cw5 * 5 * kdissC_cw
   with kdissC_cw = 0.03338
364. C_ccw5diss: C_ccw5 => C_ccw4
   rate = C_ccw5 * 5 * kdissC_cc
   with kdissC_cc = 0.03338
365. C_cw6diss: C_cw6 => C_cw5
   rate = C_cw6 * 6 * kdissC_cw
   with kdissC_cw = 0.03338
366. C_ccw6diss: C_ccw6 => C_ccw5
   rate = C_ccw6 * 6 * kdissC_cc
   with kdissC_cc = 0.03338
367. C_cw7diss: C_cw7 => C_cw6
   rate = C_cw7 * 7 * kdissC_cw
   with kdissC_cw = 0.03338
368. C_ccw7diss: C_ccw7 => C_ccw6
   rate = C_ccw7 * 7 * kdissC_cc
   with kdissC_cc = 0.03338
369. C_cw8diss: C_cw8 => C_cw7
   rate = C_cw8 * 8 * kdissC_cw
   with kdissC_cw = 0.03338
370. C_ccw8diss: C_ccw8 => C_ccw7
   rate = C_ccw8 * 8 * kdissC_cc
   with kdissC_cc = 0.03338
371. C_cw9diss: C_cw9 => C_cw8
   rate = C_cw9 * 9 * kdissC_cw
   with kdissC_cw = 0.03338
372. C_ccw9diss: C_ccw9 => C_ccw8
   rate = C_ccw9 * 9 * kdissC_cc
   with kdissC_cc = 0.03338
373. C_cw10diss: C_cw10 => C_cw9
   rate = C_cw10 * 10 * kdissC_cw
   with kdissC_cw = 0.03338
374. C_ccw10diss: C_ccw10 => C_ccw9
   rate = C_ccw10 * 10 * kdissC_cc
   with kdissC_cc = 0.03338
375. C_cw11diss: C_cw11 => C_cw10
   rate = C_cw11 * 11 * kdissC_cw
   with kdissC_cw = 0.03338
376. C_ccw11diss: C_ccw11 => C_ccw10
   rate = C_ccw11 * 11 * kdissC_cc
   with kdissC_cc = 0.03338
377. C_cw12diss: C_cw12 => C_cw11
   rate = C_cw12 * 12 * kdissC_cw
   with kdissC_cw = 0.03338
378. C_ccw12diss: C_ccw12 => C_ccw11
   rate = C_ccw12 * 12 * kdissC_cc
   with kdissC_cc = 0.03338
379. C_cw13diss: C_cw13 => C_cw12
   rate = C_cw13 * 13 * kdissC_cw
   with kdissC_cw = 0.03338
380. C_ccw13diss: C_ccw13 => C_ccw12
   rate = C_ccw13 * 13 * kdissC_cc
   with kdissC_cc = 0.03338
381. C_cw14diss: C_cw14 => C_cw13
   rate = C_cw14 * 14 * kdissC_cw
   with kdissC_cw = 0.03338
382. C_ccw14diss: C_ccw14 => C_ccw13
   rate = C_ccw14 * 14 * kdissC_cc
   with kdissC_cc = 0.03338
383. C_cw15diss: C_cw15 => C_cw14
   rate = C_cw15 * 15 * kdissC_cw
   with kdissC_cw = 0.03338
384. C_ccw15diss: C_ccw15 => C_ccw14
   rate = C_ccw15 * 15 * kdissC_cc
   with kdissC_cc = 0.03338
385. C_cw16diss: C_cw16 => C_cw15
   rate = C_cw16 * 16 * kdissC_cw
   with kdissC_cw = 0.03338
386. C_ccw16diss: C_ccw16 => C_ccw15
   rate = C_ccw16 * 16 * kdissC_cc
   with kdissC_cc = 0.03338
387. C_cw17diss: C_cw17 => C_cw16
   rate = C_cw17 * 17 * kdissC_cw
   with kdissC_cw = 0.03338
388. C_ccw17diss: C_ccw17 => C_ccw16
   rate = C_ccw17 * 17 * kdissC_cc
   with kdissC_cc = 0.03338
389. C_cw18diss: C_cw18 => C_cw17
   rate = C_cw18 * 18 * kdissC_cw
   with kdissC_cw = 0.03338
390. C_ccw18diss: C_ccw18 => C_ccw17
   rate = C_ccw18 * 18 * kdissC_cc
   with kdissC_cc = 0.03338
391. C_cw19diss: C_cw19 => C_cw18
   rate = C_cw19 * 19 * kdissC_cw
   with kdissC_cw = 0.03338
392. C_ccw19diss: C_ccw19 => C_ccw18
   rate = C_ccw19 * 19 * kdissC_cc
   with kdissC_cc = 0.03338
393. C_cw20diss: C_cw20 => C_cw19
   rate = C_cw20 * 20 * kdissC_cw
   with kdissC_cw = 0.03338